KAR4 (SGD:S000000560)
Organism: Saccharomyces cerevisiae S288C
Type: Gene Ontology causal activity model

Annotated activities:
- KAR4 has DNA-binding transcription factor activity [direct assay, genetic interaction, mutant phenotype: PMID 17101777]
- KAR4 acts in positive regulation of transcription by RNA polymerase II (input PRM2) [mutant phenotype: PMID 17101777]
- KAR4 acts in karyogamy involved in conjugation with cellular fusion [mutant phenotype: PMID 8754797]
- KAR4 acts in meiotic cell cycle [mutant phenotype: PMID 8754797]
- KAR4 acts in positive regulation of transcription by RNA polymerase II (input KAR3) [mutant phenotype: PMID 17101777]
- KAR4 has transcription coactivator activity [physical interaction: PMID 41732116]
- KAR4 has transcription regulator activator activity [mutant phenotype, physical interaction: PMID 29695607, PMID 41732116]
Other statements:
- KAR4 (located in cytoplasm) [high throughput direct assay: PMID 14562095]
- KAR4 (located in cytosol) [high throughput direct assay: PMID 26928762]
- KAR4 (located in nucleus) [high throughput direct assay: PMID 14562095]